Putative dimethylaniline monooxygenase [N-oxide-forming] 6 (gene FMO6P, UniProt O60774, HMDBP01904); also called Dimethylaniline oxidase 6, FMO 6, Flavin-containing monooxygenase 6

Organism: Homo sapiens
Location: Endoplasmic reticulum membrane; Microsome membrane
General function: Involved in flavin-containing monooxygenase activity
Specific function: It is probable that this protein is only produced in very small quantity or not at all as the gene coding for it seems to be unable to produce full length transcripts.
Domains: FMO-like (PF00743)

Associated metabolites:
FAD; NADP; NADPH; N,N-Dimethylaniline; Dimethylaniline-N-oxide; Oxygen; Water

Gene Ontology:
Cellular component: integral to membrane; intrinsic to endoplasmic reticulum membrane
Component: cell part; membrane part; intrinsic to endoplasmic reticulum membrane; intrinsic to organelle membrane; intrinsic to membrane
Function: oxidoreductase activity; adenyl nucleotide binding; binding; fad or fadh2 binding; purine nucleoside binding; nucleoside binding; nadp or nadph binding; monooxygenase activity; oxidoreductase activity, acting on paired donors, with incorporation or reduction of molecular oxygen, nadh or nadph as one donor, and incorporation of one atom of oxygen; catalytic activity; flavin-containing monooxygenase activity; nucleotide binding
Molecular function: flavin adenine dinucleotide binding; N,N-dimethylaniline monooxygenase activity; NADP binding
Process: oxidation reduction; metabolic process

References:
PMID 16710414, PMID 12527699, PMID 12130684